Caption: Signaling pathways of neuritic self-destruction.The essential molecular components of a genetically encoded program of intracellular self-destruction have been identified. Deprivation of neurotrophic factors (i.e. NGF) activates the caspase cascade, which induces axonal degeneration. Additionally, the death receptor DR6-elicited signaling results in the activation of BAX and caspases, and mitochondrial depolarization, leading to local degeneration of the axon. Axonal injury also causes SARM1 activation. Activated SARM1 promotes NAD+ depletion. SARM1 also activates MAPK pathway. As detailed in the text, mechanistic links between the essential molecules of the axonal degeneration program are emerging. Arrows with question marks reflect postulated interactions. BAK: B-cell/CLL lymphoma 2 homologous antagonist/killer; DR6: death receptor 6; MAPK: mitogen activated protein kinase; SARM1: sterile-α and armadillo-motif-containing protein 1.
Paper: Novel insights into the mechanism of reactive oxygen species-mediated neurodegeneration. Shuji Wakatsuki, et al. Neural Regen Res. 2023 Apr;18(4):746-749. PMC9700119, F2
Pathway figure: Novel insights into the mechanism of reactive oxygen species-mediated neurodegeneration
